Pathway figure: Mechanotransduction of Neural Cells Through Cell–Substrate Interactions
Paper: Mechanotransduction of Neural Cells Through Cell–Substrate Interactions. Jessica M. Stukel, et al. Tissue Eng Part B Rev. 2016 Jun 1;22(3):173-182. PMC4892201, F3
Candidate Homo sapiens genes, from OCR of the figure and alias matching: ACTB, ACTA1, ACTC1, ACTA2, CDC42, RHOG, ACTG1, ACTG2, RHOD, ROCK2, RAC3, ROCK1, MLC1, RAC1, RAC2

Caption: Rho family GTPase pathway. The Rho family GTPases, Cdc42, Rac, and Rho, control the cell shape, focal adhesions, and migration through signaling mechanisms to regulate actin filaments and the cytoskeleton. This image is a modification of QIAGENs original copyrighted image by Jessica M. Stukel. The original image may be found at www.QIAGEN.com/de/products/genes%20and%20pathways/pathway%20details/?pwid=12. Color images available online at www.liebertpub.com/teb
